Curated chemical-gene interactions, Comparative Toxicogenomics Database
Organism: Mus musculus

The compound results in increased expression of mRNA:
- Adipoq, Fabp4 (PMID 18577375)
- Gclc, Mt1 (PMID 25148906)

The compound results in increased expression of protein:
- Chat, Slc5a7 (PMID 22381256)
- Hmox1, Mt1 (PMID 25148906)

The compound analog results in increased expression of protein:
- Hmox1, Nfe2l2, Nqo1 (PMID 23899529)

The compound affects the localization of protein:
- Nfe2l2 (PMID 25148906)

The compound results in increased activity of protein:
- Pparg (PMID 18577375)

Interactions in context:
- 2-chloro-5-nitrobenzanilide inhibits the reaction [the compound results in increased expression of ADIPOQ mRNA] (PMID 18577375)
- the compound inhibits the reaction [TNF protein results in decreased expression of and results in decreased secretion of ADIPOQ protein] (PMID 18577375)
- the compound inhibits the reaction [Lipopolysaccharides results in increased phosphorylation of AKT1 protein] (PMID 18683823)
- [the compound co-treated with Hydrogen Peroxide] results in increased expression of BDNF mRNA (PMID 22381256)
- [the compound co-treated with Hydrogen Peroxide] results in increased expression of BDNF protein (PMID 22381256)
- the compound inhibits the reaction [Hydrogen Peroxide results in decreased expression of BDNF mRNA] (PMID 22381256)
- [the compound results in increased expression of BDNF protein] which results in increased expression of CHAT protein (PMID 22381256)
- [the compound results in increased expression of BDNF protein] which results in increased expression of SLC5A7 protein (PMID 22381256)
- [the compound co-treated with Hydrogen Peroxide] results in increased expression of CHAT protein (PMID 22381256)
- the compound inhibits the reaction [Hydrogen Peroxide results in decreased expression of CHAT protein] (PMID 22381256)
- staurosporine aglycone inhibits the reaction [[the compound co-treated with Hydrogen Peroxide] results in increased expression of CHAT protein] (PMID 22381256)
- 2-chloro-5-nitrobenzanilide inhibits the reaction [the compound results in increased expression of FABP4 mRNA] (PMID 18577375)
- NFE2L2 gene mutant form inhibits the reaction [the compound results in increased expression of GCLC mRNA] (PMID 25148906)
- KEAP1 protein affects the reaction [the compound analog results in increased expression of HMOX1 protein] (PMID 23899529)
- NFE2L2 gene mutant form inhibits the reaction [the compound results in increased expression of HMOX1 protein] (PMID 25148906)
- KEAP1 protein affects the reaction [the compound analog results in increased expression of NFE2L2 protein] (PMID 23899529)
- KEAP1 protein affects the reaction [the compound analog results in increased expression of NQO1 protein] (PMID 23899529)
- the compound inhibits the reaction [Lipopolysaccharides results in increased phosphorylation of MAPK1 protein] (PMID 18683823)
- the compound inhibits the reaction [Lipopolysaccharides results in increased phosphorylation of MAPK3 protein] (PMID 18683823)
- NFE2L2 gene mutant form inhibits the reaction [the compound results in increased expression of MT1 mRNA] (PMID 25148906)
- NFE2L2 gene mutant form inhibits the reaction [the compound results in increased expression of MT1 protein] (PMID 25148906)
- the compound inhibits the reaction [Lipopolysaccharides affects the localization of NFKB1 protein] (PMID 18683823)
- the compound inhibits the reaction [Lipopolysaccharides results in increased activity of [NFKB1 protein binds to RELA protein]] (PMID 18683823)
- the compound inhibits the reaction [Lipopolysaccharides results in increased phosphorylation of and results in increased degradation of NFKBIA protein] (PMID 18683823)
- the compound inhibits the reaction [Lipopolysaccharides results in increased expression of NOS2 mRNA] (PMID 18683823)
- the compound inhibits the reaction [Lipopolysaccharides results in increased expression of NOS2 protein] (PMID 18683823)
- the compound inhibits the reaction [Tetradecanoylphorbol Acetate results in increased expression of NOS2 protein] (PMID 18683823)
- the compound inhibits the reaction [Lipopolysaccharides results in increased expression of PTGS2 mRNA] (PMID 18683823)
- the compound inhibits the reaction [Lipopolysaccharides results in increased expression of PTGS2 protein] (PMID 18683823)
- the compound inhibits the reaction [Tetradecanoylphorbol Acetate results in increased expression of PTGS2 protein] (PMID 18683823)
- the compound inhibits the reaction [Lipopolysaccharides affects the localization of RELA protein] (PMID 18683823)
- the compound inhibits the reaction [Lipopolysaccharides results in increased phosphorylation of RELA protein] (PMID 18683823)
- [the compound co-treated with Hydrogen Peroxide] results in increased expression of SLC5A7 protein (PMID 22381256)
- the compound inhibits the reaction [Hydrogen Peroxide results in decreased expression of SLC5A7 protein] (PMID 22381256)
- staurosporine aglycone inhibits the reaction [[the compound co-treated with Hydrogen Peroxide] results in increased expression of SLC5A7 protein] (PMID 22381256)

Compound: shogaol (MeSH C040115)
